# MYBL2 (MYB proto-oncogene like 2)

Organism: Homo sapiens
Source: CollecTRI2
Regulator class: DNA-binding transcription factor
Content: signed links from curated resources and from text mining of abstracts (ExTRI2); counts in brackets are statements of an increase or a decrease

Activated targets (63):
- ABRACL (ABRA C-terminal like): ExTRI2; PMID 35341461
- ADORA2B (adenosine A2b receptor): ExTRI2 (3 up, 0 down); PMID 17979185
- ANPEP (alanyl aminopeptidase, membrane): ExTRI2, GEREDB (2 up, 0 down); PMID 9419419
- APOBEC3B (apolipoprotein B mRNA editing enzyme catalytic subunit 3B): ExTRI2 (2 up, 0 down); PMID 28276478
- ATAD2 (ATPase family AAA domain containing 2): ExTRI2; PMID 36151333
- ATM (ATM serine/threonine kinase): ExTRI2; PMID 33779025
- BAX (BCL2 associated X, apoptosis regulator): ExTRI2; PMID 8616838
- BCL2 (BCL2 apoptosis regulator): ExTRI2 (8 up, 0 down); PMID 15606791, 10344757, 15606792, 16198555, 22037783
- BCL2L11 (BCL2 like 11): ExTRI2; PMID 17251431
- BIRC5 (baculoviral IAP repeat containing 5): ExTRI2, NTNU Curated (2 up, 0 down); PMID 19252525, 33141360, 22037783, 22513242
- CCAT1 (colon cancer associated transcript 1): ExTRI2 (2 up, 0 down); PMID 36812959
- CCL2 (C-C motif chemokine ligand 2): ExTRI2; PMID 37865750
- CCNA1 (cyclin A1): ExTRI2, TRRUST, TFactS, GEREDB (3 up, 0 down); PMID 11264176, 15922873, 28555007
- CCNA2 (cyclin A2): ExTRI2; PMID 17563750
- CCNB1 (cyclin B1): ExTRI2, GEREDB (6 up, 1 down); PMID 19252525, 15510213, 22936984, 30881043, 17242210, 30936457
- CCNB2 (cyclin B2): ExTRI2, NTNU Curated (2 up, 1 down); PMID 20857481, 30936457
- CCND1 (cyclin D1): ExTRI2, TRRUST, NTNU Curated (7 up, 0 down); PMID 15922873, 1438227
- CDC25B (cell division cycle 25B): ExTRI2; PMID 20857481
- CDCA3 (cell division cycle associated 3): ExTRI2 (3 up, 0 down); PMID 36071275
- CDCA8 (cell division cycle associated 8): ExTRI2; PMID 33575078
- CDK1 (cyclin dependent kinase 1): ExTRI2, GEREDB (10 up, 0 down); PMID 15510213, 9012818, 1438227, 17563750, 30881043, 25485505, 1511186, 29893470
- CDKN1C (cyclin dependent kinase inhibitor 1C): ExTRI2, TFactS; PMID 25273528
- CENPA (centromere protein A): ExTRI2; PMID 35116705
- CLU (clusterin): ExTRI2, GOA, SIGNOR, NTNU Curated (10 up, 0 down); PMID 10770937, 15618219, 16198555, 21419759, 22037783
- COL11A1 (collagen type XI alpha 1 chain): ExTRI2; PMID 28555007
- COL6A1 (collagen type VI alpha 1 chain): ExTRI2; PMID 28555007
- CSPG5 (chondroitin sulfate proteoglycan 5): ExTRI2; PMID 37443739
- E2F2 (E2F transcription factor 2): ExTRI2; PMID 34316028
- EIF4EBP1 (eukaryotic translation initiation factor 4E binding protein 1): ExTRI2 (3 up, 0 down); PMID 35228525
- FGF4 (fibroblast growth factor 4): ExTRI2, GEREDB (3 up, 0 down); PMID 11733503
- FLT4 (fms related receptor tyrosine kinase 4): ExTRI2; PMID 28555007
- FN1 (fibronectin 1): ExTRI2 (2 up, 0 down); PMID 28555007, 37443739
- HMMR (hyaluronan mediated motility receptor): ExTRI2; PMID 33141360
- HSPA1A (heat shock protein family A (Hsp70) member 1A): GEREDB; PMID 9121772, 8545114
- HSPA1B (heat shock protein family A (Hsp70) member 1B): ExTRI2; PMID 8545114
- HSPA4 (heat shock protein family A (Hsp70) member 4): ExTRI2 (4 up, 0 down); PMID 9121772
- IFNG (interferon gamma): ExTRI2; PMID 11418655
- IGFBP5 (insulin like growth factor binding protein 5): ExTRI2; PMID 11973331
- IMPDH1 (inosine monophosphate dehydrogenase 1): ExTRI2 (3 up, 0 down); PMID 36494680
- INSR (insulin receptor): ExTRI2; PMID 28555007
- KIF20A (kinesin family member 20A): ExTRI2; PMID 30936457
- LOXL1 (lysyl oxidase like 1): ExTRI2; PMID 31758653
- MAD2L1 (mitotic arrest deficient 2 like 1): ExTRI2; PMID 30936457
- MKI67 (marker of proliferation Ki-67): ExTRI2; PMID 34183782
- MMP2 (matrix metallopeptidase 2): ExTRI2; PMID 28555007
- MPO (myeloperoxidase): ExTRI2; PMID 10623475
- MYBL2 (MYB proto-oncogene like 2): TRRUST, NTNU Curated; PMID 15922873, 8910512
- MYCN (MYCN proto-oncogene, bHLH transcription factor): ExTRI2 (2 up, 0 down); PMID 22619121, 21304178
- NCAPH (non-SMC condensin I complex subunit H): ExTRI2 (2 up, 0 down); PMID 32200471
- NID1 (nidogen 1): ExTRI2; PMID 28555007
- OPA3 (outer mitochondrial membrane lipid metabolism regulator OPA3): ExTRI2; PMID 35176941
- PLK1 (polo like kinase 1): ExTRI2, NTNU Curated (2 up, 0 down); PMID 22513242, 33141360, 22936984
- POU5F1 (POU class 5 homeobox 1): ExTRI2, GEREDB; PMID 18575582
- PRC1 (protein regulator of cytokinesis 1): ExTRI2; PMID 33141360, 28061449
- RRM2 (ribonucleotide reductase regulatory subunit M2): ExTRI2 (2 up, 0 down); PMID 34234118
- SFTPA1 (surfactant protein A1): ExTRI2, TFactS, GEREDB (3 up, 0 down); PMID 10488087
- SIK2 (salt inducible kinase 2): ExTRI2 (2 up, 0 down); PMID 34353336
- SNAI1 (snail family transcriptional repressor 1): ExTRI2 (2 up, 0 down); PMID 35693071, 25502082
- SP3 (Sp3 transcription factor): ExTRI2; PMID 18342022
- STRAP (serine/threonine kinase receptor associated protein): ExTRI2 (2 up, 0 down); PMID 21148321
- TOP2A (DNA topoisomerase II alpha): ExTRI2; PMID 22037783, 9045645
- XCL1 (X-C motif chemokine ligand 1): ExTRI2; PMID 31904872
- YAP1 (Yes1 associated transcriptional regulator): ExTRI2; PMID 33897882

Repressed targets (30):
- E2F1 (E2F transcription factor 1): ExTRI2, NTNU Curated; PMID 17976373, 21900400
- ABCG2 (ATP binding cassette subfamily G member 2 (JR blood group)): ExTRI2 (0 up, 4 down); PMID 37030434
- COL5A2 (collagen type V alpha 2 chain): ExTRI2, GEREDB; PMID 12673206, 22037783
- COL1A1 (collagen type I alpha 1 chain): ExTRI2, TRRUST, TFactS, GEREDB, NTNU Curated (0 up, 3 down); PMID 14613485, 9751116, 22037783
- BCL3 (BCL3 transcription coactivator): ExTRI2; PMID 29328450
- ELN (elastin): ExTRI2, GEREDB (0 up, 6 down); PMID 15615710
- SYT1 (synaptotagmin 1): ExTRI2; PMID 29328450
- ITGAX (integrin subunit alpha X): ExTRI2; PMID 9419419
- ERBB2 (erb-b2 receptor tyrosine kinase 2): ExTRI2, GEREDB (0 up, 3 down); PMID 7721862, 2577338, 22037783
- INTS7 (integrator complex subunit 7): ExTRI2, GEREDB (0 up, 2 down); PMID 18213392
- LOX (lysyl oxidase): ExTRI2; PMID 10643973
- SOCS3 (suppressor of cytokine signaling 3): ExTRI2 (1 up, 1 down); PMID 36812959
- NFKBIA (NFKB inhibitor alpha): ExTRI2; PMID 29328450
- AKT1 (AKT serine/threonine kinase 1): ExTRI2; PMID 29328450
- CDKN1A (cyclin dependent kinase inhibitor 1A): ExTRI2 (1 up, 1 down); PMID 21480327, 32032602
- ALOX5 (arachidonate 5-lipoxygenase): ExTRI2; PMID 36849252
- FOXM1 (forkhead box M1): ExTRI2 (2 up, 1 down); PMID 22513242
- MYC (MYC proto-oncogene, bHLH transcription factor): ExTRI2, TRRUST, TFactS, GEREDB, DoRothEA_A (5 up, 2 down); PMID 1594249, 14769798, 20857481
- LTF (lactotransferrin): ExTRI2; PMID 10623475
- CYBA (cytochrome b-245 alpha chain): ExTRI2 (0 up, 2 down); PMID 27878894
- CCND2 (cyclin D2): ExTRI2, NTNU Curated; PMID 20857481
- WEE1 (WEE1 G2 checkpoint kinase): ExTRI2; PMID 34234118
- IGFBP3 (insulin like growth factor binding protein 3): ExTRI2 (0 up, 3 down); PMID 29772705
- CDK2 (cyclin dependent kinase 2): ExTRI2 (0 up, 2 down); PMID 20857481, 29893470, 31511524
- UCHL1 (ubiquitin C-terminal hydrolase L1): ExTRI2, GEREDB (4 up, 1 down); PMID 14512183
- MIMT1 (MER1 repeat containing imprinted transcript 1): NTNU Curated; PMID 1425593
- CDH1 (cadherin 1): ExTRI2 (0 up, 2 down); PMID 25502082, 26825466
- ITGAM (integrin subunit alpha M): ExTRI2; PMID 9419419
- CDKN2A (cyclin dependent kinase inhibitor 2A): ExTRI2, NTNU Curated (0 up, 3 down); PMID 20734103
- AR (androgen receptor): ExTRI2, GEREDB, NTNU Curated (1 up, 3 down); PMID 18945670, 17975021

Targets with no sign in the literature, given a positive sign by the database's default rules (26):
- PLA2G4A (phospholipase A2 group IVA): TFactS
- JAG1 (jagged canonical Notch ligand 1): ExTRI2; PMID 38014307
- PLA2G6 (phospholipase A2 group VI): TFactS
- FCGR2A (Fc gamma receptor IIa): ExTRI2; PMID 35664780
- LIN9 (lin-9 DREAM MuvB core complex component): ExTRI2; PMID 22037783
- PDE3A (phosphodiesterase 3A): ExTRI2; PMID 35664780
- BMI1 (BMI1 proto-oncogene, polycomb ring finger): ExTRI2; PMID 29923177
- DNMT1 (DNA methyltransferase 1): ExTRI2; PMID 36812959
- PSG1 (pregnancy specific beta-1-glycoprotein 1): TRRUST, TFactS, DoRothEA_A; PMID 14613485
- EGFR (epidermal growth factor receptor): ExTRI2; PMID 34046939
- MYB (MYB proto-oncogene, transcription factor): ExTRI2, HTRI, DoRothEA_A; PMID 7655015, 11485831
- TP53 (tumor protein p53): GEREDB; PMID 18945670
- CEP55 (centrosomal protein 55): ExTRI2; PMID 28061449
- SP1 (Sp1 transcription factor): TRRUST, TFactS; PMID 14613485
- TOM1 (target of myb1 membrane trafficking protein): ExTRI2; PMID 12815265, 9657674
- UBE2C (ubiquitin conjugating enzyme E2 C): ExTRI2; PMID 37840753
- CCNE2 (cyclin E2): ExTRI2; PMID 21900400
- EPPK1 (epiplakin 1): ExTRI2; PMID 35664780
- RBL1 (RB transcriptional corepressor like 1): TFactS
- TK1 (thymidine kinase 1): ExTRI2; PMID 32925947
- NEK2 (NIMA related kinase 2): ExTRI2; PMID 38182898
- MIR665 (microRNA 665): ExTRI2; PMID 34046939
- COL1A2 (collagen type I alpha 2 chain): ExTRI2; PMID 22037783
- LIN52 (lin-52 DREAM MuvB core complex component): ExTRI2; PMID 30206359
- NOL3 (nucleolar protein 3): TFactS
- NUCLEOLIN (nucleolin multifunctional protein): TRRUST; PMID 10660576
